OptFlux repository model Arabidopsis_core_model: serine racemization
Organism: Arabidopsis thaliana
1 reaction and 1 gene.

- Serine => Pyruvate + Ammonia in the cytosol. Ser racemase (EC 4.3.1.18), encoded by SR.